MNXR171884: reaction in the MetaNetX namespace

Reaction: GDP + H(+) + beta-D-galactosyl-(1->4)-[alpha-L-fucosyl-(1->3)]-N-acetyl-D-glucosamine = GDP-beta-L-fucose + N-acetyllactosamine
Mass and charge balanced.

The same reaction in each source database:
- Rhea 62824: beta-D-galactosyl-(1->4)-N-acetyl-D-glucosamine + GDP-beta-L-fucose = beta-D-galactosyl-(1->4)-[alpha-L-fucosyl-(1->3)]-N-acetyl-D-glucosamine + GDP + H(+)
